Glutamate metabolism in Escherichia coli
Subsystem of Feist2007_EcMetabol_flux1 (BioModels MODEL3023609334), a genome-scale metabolic model of Escherichia coli. It holds 2 reactions and 4 genes.

1. glutamine synthetase (GLNS), EC 6.3.1.2
   ATP + L Glutamate + Ammonium => ADP + L Glutamine + H + Phosphate  (cytosol)
   Genes: glnA or puuA

2. glutamate synthase NADPH (GLUSy), EC 1.4.1.13
   2 Oxoglutarate + L Glutamine + H + Nicotinamide adenine dinucleotide phosphate reduced => 2 L Glutamate + NADP+  (cytosol)
   Genes: gltB and gltD

Genes: glnA, puuA, gltB, gltD